Parturition in Mammals: Animal Models, Pain and Distress
Parturition in Mammals: Animal Models, Pain and Distress. Julio Martínez-Burnes, et al. Animals (Basel). 2021 Oct;11(10):2960. PMC8532935, F3

Sites of action of analgesics in the nociceptive pathway of parturition. During labour, hormonal factors such as increases in the concentrations of relaxin, estrogens, and PGs lead to cervical dilation and contractions. In the uterine tissue, LUS, myometrium, and cervix, different pro-inflammatory or degrading substances (such as collagenases) initiate an inflammatory response for the onset of softening and ripening the cervix. All of these factors activate peripheral nociceptors (A-δ and C fibers). These transduce the noxious stimulus into an electrical signal that is transmitted to the DRG of the spinal cord. Once in this structure, nociception modulation occurs, and drugs such as alpha-2 agonists, COX-2 inhibitors, local anesthetics, and opioids act at this site. These spinal neurons project to brain areas such as the thalamus or the somatosensory cortex, where pain perception occurs. Moreover, the activation of thalamic and hypothalamic areas leads to the secretion of other hormones such as ACTH or OXT. The adrenal gland contributes to the increase in circulating levels of A, NA, and cortisol, due to ACTH (cortisol) or by sympathetic influence (A, NA). Local anesthetics, NSAIDs, COX-2 inhibitors, opioids, acetaminophen, NMDA antagonist, and other analgesics act in each of the mentioned stages of the nociceptive pathway, depending on the nature of the drug. 1. transduction; 2: transmission; 3: modulation; 4: projection; 5: perception; A: adrenaline; ACTH: adrenocorticotropic hormone; CRH: corticotropin-releasing hormone; DRG: dorsal root ganglion; IL: interleukin; LPS: lipopolysaccharides; LUS: low uterine segment; NA: noradrenaline; NFκB: nuclear factor κB; NMDA: N-methyl-D-aspartate; NSAIDs: non-steroidal anti-inflammatory drugs; OXT: oxytocin; P4: progesterone; PG: prostaglandins; SP-A: surfactant protein A.

Text mining of the figure suggests these Mus musculus genes: Lus, Loca1, Crh, Oxt
